Ortholog: esterase
KEGG ortholog K28998
Symbol: OVCA2, FSH
EC: 3.1.1.1

Pathways
- Peroxisome - yeast (map04149)

Genes in model organisms
- Homo sapiens (human): OVCA2
- Rattus norvegicus (rat): Ovca2
